Pathway figure: BMP signalling regulates the pre-implantation development of extra-embryonic cell lineages in the mouse embryo.
Paper: BMP signalling regulates the pre-implantation development of extra-embryonic cell lineages in the mouse embryo. Sarah J. L. Graham, et al. Nat Commun. 2014;5:5667-5667. PMC4338527, Figure 7
Text mining of the figure suggests these Mus musculus genes: Bmp7, Bmp4, Nanog, te, Bmpr2

Caption: BMP signalling is important for the development of both extra-embryonic cell lineages, the TE and PE. Inhibitors of both the Smad-dependent (Dorsomorphin) and Smad-independent ((5Z)-7-Oxozeaenol) BMP pathways impair development of the TE but have different effects on the PE. Blocking the Smad-dependent pathway results in the elimination of PE precursor cells, while blocking the Smad-independent pathway compromises the differentiation of PE cells.
